Pathway figure: Schematic model of pneumococci-induced signaling molecules
Paper: Cdc42 and the Phosphatidylinositol 3-Kinase-Akt Pathway Are Essential for PspC-mediated Internalization of Pneumococci by Respiratory Epithelial Cells. Vaibhav Agarwal, et al. J Biol Chem. 2009 Jul 17;284(29):19427-19436. PMC2740568, FIGURE 8
Possible Homo sapiens genes, matched automatically to the figure's text: AKT1, PIK3CD, AKT2, PIK3CB, CDC42, AKT3, SART3, PIK3R6, PIK3CA, PIK3R3, PIK3CG, PIK3R4, PIK3R5

Caption: Schematic model of pneumococci-induced signaling molecules. Solid arrows depict activated signaling molecules due to invasion of respiratory epithelial cells by pneumococci via the PspC-pIgR interaction. The dotted arrows point to the known implication of these signaling molecules toward modulation of host cell cytoskeleton.
